Text mining of the figure suggests these Homo sapiens genes: BACH1, FEN1, XRCC2, POLH, RAD1, E2F2, ATM, MYC, CDC25A, H2AX

Caption: Working model of apigenin-induced DNA damage. Apigenin induces DSBs, ATM and H2AX phosphorylation in a PKCδ-dependent pathway, while p38 modulates apigenin-induced DNA damage independent of ATM. Apigenin-induced down-regulation of cell cycle control genes and ATM activation led to cell cycle arrest at the G1/S transition. Down-modulation of genes involved in DNA repair by apigenin indicates that cells may be unable to repair apigenin-induced DNA damage, hence triggering apoptosis.
Paper: Apigenin induces DNA damage through the PKCδ-dependent activation of ATM and H2AX causing down-regulation of genes involved in cell cycle control and DNA repair. Daniel Arango, et al. Biochem Pharmacol. ;84(12):1571-1580. PMC4097023, Fig. 6
Pathway figure: Working model of apigenin-induced DNA damage
